Reaction: L-dehydroascorbic acid + 13-hydroxy-E4-neuroprostane + H2O = 13-hydroperoxy-H4-neuroprostane + H(+) + L-ascorbate
Mass and charge balanced.
Compounds:
- L-dehydroascorbic acid (MNXM1108062; chebi:27956), C6H6O6, charge 0, SMILES O=C1O[C@H]([C@@H](O)CO)C(=O)C1=O
- 13-hydroxy-E4-neuroprostane (MNXM165534; biggM:CE6462), C22H31O5, charge -1, SMILES CC[C@H]1C(O)CC(=O)[C@H]1/C=C/[C@@H](O)C/C=C\C/C=C\C/C=C\CCC(=O)[O-]
- H2O (WATER; mnx:WATER), H2O, charge 0, SMILES [H]O[H]
- 13-hydroperoxy-H4-neuroprostane (MNXM163645; biggM:CE6449), C22H31O6, charge -1, SMILES CC[C@H]1C2CC(OO2)[C@H]1C=C[C@H](C/C=C\C/C=C\C/C=C\CCC(=O)[O-])OO
- H(+) (MNXM1; mnx:PROTON), H, charge 1, SMILES [H+]
- L-ascorbate (MNXM727871; chebi:38290), C6H7O6, charge -1, SMILES O=C1O[C@H]([C@@H](O)CO)C([O-])=C1O

The same reaction in each source database:
- BiGG: H2O H2O + Dehydroascorbate + 13-hydroxy-E4-neuroprostane = L-Ascorbate + 13-hydroperoxy-H4-neuroprostane

Names: RE2874

Source identifiers: BiGG RE2874C
MetaNetX MNXR138776
